Possible Homo sapiens genes, matched automatically to the figure's text: MAPK1, MAPK11, MAPK3, MAPK8, BRAF, MAPK14, MAPK9, MAPK10, MAPK13, MAPK12, MAP2K1, MAP2K2

Caption: Arrows and blocking bars indicate respectively the positive or negative regulation of MAPK signaling on a sets of miRNAs. Blocking bars also indicate the repression of specific miRNA exerted on specific members of this signaling pathway.
Paper: MicroRNAs in melanoma development and resistance to target therapy. Luigi Fattore, et al. Oncotarget. 2017 Mar 28;8(13):22262-22278. PMC5400662, F1
Pathway figure: MicroRNAs in melanoma development and resistance to target therapy
